Hydrocortisone
Oncorhynchus mykiss, Comparative Toxicogenomics Database, MeSH D006854

Hydrocortisone results in increased expression of mRNA:
- MT1X, MTB, SLC30A1A (PMID 18077514)

Hydrocortisone results in decreased expression of mRNA:
- CA2 (PMID 19252005)

Interactions in context:
- [Ammonia co-treated with Hydrocortisone] results in decreased expression of CA2 mRNA (PMID 19252005)
- [Ammonium Chloride co-treated with Hydrocortisone] results in decreased expression of CA2 mRNA (PMID 19252005)
- Hydrocortisone inhibits the reaction [3,4,5,3',4'-pentachlorobiphenyl results in increased expression of CYP1A mRNA] (PMID 16445085)
- Hydrocortisone promotes the reaction [3,4,5,3',4'-pentachlorobiphenyl results in increased expression of IL1B mRNA] (PMID 16445085)
- [Hydrocortisone co-treated with NR3C1 protein] inhibits the reaction [Zinc Sulfate results in increased expression of MT1X mRNA] (PMID 18077514)
- Hydrocortisone promotes the reaction [3,4,5,3',4'-pentachlorobiphenyl results in increased expression of NR3C1 mRNA] (PMID 16445085)
- 8-Bromo Cyclic Adenosine Monophosphate inhibits the reaction [Cadmium Chloride inhibits the reaction [POMC protein results in increased abundance of Hydrocortisone]] (PMID 21396343)
- Acetaminophen inhibits the reaction [POMC protein results in increased abundance of Hydrocortisone] (PMID 16551645)
- Cadmium Chloride inhibits the reaction [POMC protein results in increased abundance of Hydrocortisone] (PMID 21396343)
- Cadmium inhibits the reaction [POMC protein results in increased secretion of Hydrocortisone] (PMID 15019247)
- Ibuprofen inhibits the reaction [POMC protein results in increased abundance of Hydrocortisone] (PMID 16551645)
- POMC protein results in increased abundance of Hydrocortisone (PMID 16551645, 21396343)
- POMC protein results in increased secretion of Hydrocortisone (PMID 15019247)
- Salicylic Acid inhibits the reaction [POMC protein results in increased abundance of Hydrocortisone] (PMID 16551645)
- [Ammonia co-treated with Hydrocortisone] results in increased expression of RHBG mRNA (PMID 19252005)
- [Ammonium Chloride co-treated with Hydrocortisone] results in increased expression of RHBG mRNA (PMID 19252005)
- [Ammonia co-treated with Hydrocortisone] results in increased expression of RHCGA mRNA (PMID 19252005)
- [Ammonium Chloride co-treated with Hydrocortisone] results in increased expression of RHCGA mRNA (PMID 19252005)
- Hydrocortisone promotes the reaction [Zinc Sulfate results in increased expression of SLC30A1A mRNA] (PMID 18077514)
- Mifepristone inhibits the reaction [[Zinc Sulfate co-treated with Hydrocortisone] results in increased expression of SLC30A1A mRNA] (PMID 18077514)
- [Zinc Sulfate co-treated with Hydrocortisone] results in increased expression of SLC30A1A mRNA (PMID 18077514)
- [Ammonia co-treated with Hydrocortisone] results in increased expression of SLC9A2 mRNA (PMID 19252005)
- [Ammonium Chloride co-treated with Hydrocortisone] results in increased expression of SLC9A2 mRNA (PMID 19252005)

Effects on cell and tissue processes:
- [8-Bromo Cyclic Adenosine Monophosphate affects cortisol metabolic process] which results in increased abundance of Hydrocortisone, in Head Kidney (PMID 30685544)
- [Cadmium affects cortisol metabolic process] which results in increased abundance of Hydrocortisone, in Plasma (PMID 30685544)
- Cadmium inhibits the reaction [[POMC protein affects cortisol metabolic process] which results in increased abundance of Hydrocortisone], in Head Kidney (PMID 30685544)
- [POMC protein affects cortisol metabolic process] which results in increased abundance of Hydrocortisone, in Head Kidney (PMID 30685544)
- [3-trifluoromethyl-4-nitrophenol results in increased cortisol secretion] which results in increased abundance of Hydrocortisone, in Plasma (PMID 30036372)
- [bisphenol A results in decreased multicellular organismal response to stress] which results in decreased abundance of Hydrocortisone, in Plasma (PMID 29906393)
